Biosynthetic pathway of ectoine/hydroxyectoine
Transcriptomic and Ectoine Analysis of Halotolerant Nocardiopsis gilva YIM 90087T Under Salt Stress. Jian Han, et al. Front Microbiol. 2018;9:618. PMC5884947, F8

Biosynthetic pathway of ectoine/hydroxyectoine. Ast, aspartate transaminase; Glt1, glutamate synthase; Ask, aspartate kinase; Asd, L-aspartate-beta-semialdehyde-dehydrogenase; ectB, diaminobutyrate-2-oxoglutarate transaminase; ectA, diaminobutyrate acetyltransferase; ectC, ectoine synthase; ectD, ectoine hydroxylase.
